# methylarsonate reductase
EC 1.20.4.2
Class: Oxidoreductases > Acting on phosphorus or arsenic in donors > With disulfide as acceptor
Systematic name: methylarsonate:glutathione oxidoreductase
Also called: MMA(V) reductase

## Reaction
methylarsonate + 2 glutathione = methylarsonite + glutathione disulfide + H2O

## Reactions in KEGG
Methylarsonate + 2 Glutathione <=> Methanearsonous acid + Glutathione disulfide + H2O (R05748)

## Substrates
methylarsonate; glutathione

## Products
methylarsonite; glutathione disulfide; H2O

## Comment
The product, methylarsonite, is biologically methylated by EC 2.1.1.137, arsenite methyltransferase, to form cacodylic acid.

## History
EC 1.20.4.2 created 2000 as EC 1.97.1.7, transferred 2001 to EC 1.20.4.2, modified 2003

## References
Zakharyan RA and Aposhian HV. Enzymatic reduction of arsenic compounds in mammalian systems: the rate-limiting enzyme of rabbit liver arsenic biotransformation is MMA(V) reductase. Chem Res Toxicol 12:1278-83 (1999) PMID:10604879
